MIR197 (Homo sapiens): relations recorded in Comparative Toxicogenomics Database

MIR197 is affected by 17beta-estradiol [PMID 24877718, 30328349, 36828454]; benzo[a]pyrene [PMID 30157460]; bisphenol A [PMID 36828454]; butanal [PMID 26079696]; potassium bromate [PMID 30559759]; rifampicin [PMID 24552687]; sodium arsenite [PMID 28972549]; zearalenone [PMID 36828454].